# SH3PXD2B
Organism: Homo sapiens
Identifier: A1X283
Protein name: SH3 and PX domain-containing protein 2B

Regulation collected from pathway and interaction resources:
1. SRC (Proto-oncogene tyrosine-protein kinase Src) activates SH3PXD2B [PhosphoSite, REACH, RLIMS-P, SIGNOR, iPTMnet; PMID 20943948]
2. AR (Androgen receptor) regulates transcription of SH3PXD2B [HTRIdb; PMID 20610535]
3. E2F4 (Transcription factor E2F4) regulates transcription of SH3PXD2B [HTRIdb; PMID 17531812]
4. Phosphorylation at Tyr508 by SRC [PhosphoSite, REACH, RLIMS-P, SIGNOR; PMID 20943948]

Intercellular roles and location: intracellular